Mizolastine H1-Antihistamine Immune Response Action Pathway (SMP0175130, PW176817)

Organism: Homo sapiens
Category: Metabolite Pathway / Drug Action

Summary
Mizolastine is an H1-antihistamine. H1-antihistamines interfere with the agonist action of histamine at the H1 receptor and are administered to attenuate inflammatory process in order to treat conditions such as allergic rhinitis, allergic conjunctivitis, and urticaria. H1-antihistamines act on H1 receptors in T-cells to inhibit the immune response, in blood vessels to constrict dilated blood vessels, and in smooth muscles of lungs and intestines to relax those muscles. H1-antihistamines interfere with the agonist action of histamine at the H1 receptor and are administered to attenuate inflammatory process in order to treat conditions such as allergic rhinitis, allergic conjunctivitis, and urticaria. Reducing the activity of the NF-κB immune response transcription factor through the phospholipase C and the phosphatidylinositol (PIP2) signalling pathways also decreases antigen presentation and the expression of pro-inflammatory cytokines, cell adhesion molecules, and chemotactic factors. Furthermore, lowering calcium ion concentration leads to increased mast cell stability which reduces further histamine release. First-generation antihistamines readily cross the blood-brain barrier and cause sedation and other adverse central nervous system (CNS) effects (e.g. nervousness and insomnia). Second-generation antihistamines are more selective for H1-receptors of the peripheral nervous system (PNS) and do not cross the blood-brain barrier. Consequently, these newer drugs elicit fewer adverse drug reactions.

Proteins
Nuclear factor NF-kappa-B p105 subunit (NFKB1, P19838); Inositol 1,4,5-trisphosphate receptor type 1 (ITPR1, Q14643); Protein kinase C alpha type (PRKCA, P17252); Voltage-dependent P/Q-type calcium channel subunit alpha-1A (CACNA1A, O00555); Voltage-dependent L-type calcium channel subunit beta-1 (CACNB1, Q02641); Voltage-dependent calcium channel subunit alpha-2/delta-2 (CACNA2D2, Q9NY47); Histamine H1 receptor (HRH1, P35367); Phospholipase

Genes in the diagram
PRKCB, GNAQ, PLCB1

Compounds and other labels in the diagram
Antigen; Calcium; diacylglycerol; Histamine; Inhibition; Inositol 1,4,5-trisphosphate; Mizolastine; Phosphatidylinositol 4,5-bisphosphate; Protein

References
PMID 22035879, PMID 7913608, PMID 2174351, PMID 29126136, PMID 11118617, PMID 10760467, PMID 9628581, PMID 7945203, PMID 7852357, PMID 7500840, PMID 11176968, PMID 10049321, PMID 8898206, PMID 1385409, PMID 1309651, PMID 7916667, PMID 9880589, PMID 10766861